MNXR199373: reaction in the MetaNetX namespace

Reaction: a [protein]-(PLP-imine)-L-lysine (MNXM1562866) + H(+) (MNXM1) + H2O (WATER) = pyridoxal 5'-phosphate (MNXM161) + a [protein]-L-lysine (MNXM729235)
Mass and charge balanced.
Compounds:
- a [protein]-(PLP-imine)-L-lysine (MNXM1562866; metacycM:Enzyme-PLP-Lys), C14H18N3O6P*2, charge -2, SMILES [*]N[C@@H](CCCC/N=C/C1=C(COP(=O)([O-])[O-])C=NC(C)=C1O)C([*])=O
- H(+) (MNXM1; mnx:PROTON), H, charge 1, SMILES [H+]
- H2O (WATER; mnx:WATER), H2O, charge 0, SMILES [H]O[H]
- pyridoxal 5'-phosphate (MNXM161; chebi:597326), C8H8NO6P, charge -2, SMILES CC1=C(O)C(C=O)=C(COP(=O)([O-])[O-])C=N1
- a [protein]-L-lysine (MNXM729235; metacycM:Protein-L-lysine), C6H13N2O*2, charge 1, SMILES [*]N[C@@H](CCCC[NH3+])C([*])=O

The same reaction in each source database:
- MetaCyc RXN-22543: pyridoxal 5'-phosphate + a [protein]-L-lysine => a [protein]-(PLP-imine)-L-lysine + H2O + H+
